3-dehydro-6-deoxoteasterone + reduced [NADPH--hemoprotein reductase] + O2 = 3-dehydro-6alpha-hydroxyteasterone + oxidized [NADPH--hemoprotein reductase] + H2O + H(+)
Rhea reaction RHEA:69947

Left side:
- 3-dehydro-6-deoxoteasterone: CHEBI:20710; formula C28H48O3, charge 0; SMILES CC(C)[C@H](C)[C@@H](O)[C@H](O)[C@@H](C)[C@H]1CC[C@H]2[C@@H]3CC[C@H]4CC(=O)CC[C@]4(C)[C@H]3CC[C@]12C
- reduced [NADPH--hemoprotein reductase]: GENERIC:11964; reactive part FMNH2 (CHEBI:57618)
- O2 [dioxygen]: CHEBI:15379; formula O2, charge 0; SMILES O=O
Right side:
- 3-dehydro-6alpha-hydroxyteasterone [3-dehydro-6α-hydroxyteasterone]: CHEBI:188496; formula C28H48O4, charge 0; SMILES CC(C)[C@H](C)[C@@H](O)[C@H](O)[C@@H](C)[C@H]1CC[C@H]2[C@@H]3C[C@H](O)[C@H]4CC(=O)CC[C@]4(C)[C@H]3CC[C@]12C
- oxidized [NADPH--hemoprotein reductase]: GENERIC:11965; reactive part FMN (CHEBI:58210)
- H2O [water]: CHEBI:15377; formula H2O, charge 0; SMILES O
- H(+) [hydron]: CHEBI:15378; formula H, charge 1; SMILES [H+]
Reaction SMILES (left to right): [H][C@@]12CC[C@]3([H])[C@]([H])(CC[C@@]4(C)[C@@]3([H])CC[C@]4([H])[C@H](C)[C@@H](O)[C@H](O)[C@@H](C)C(C)C)[C@@]1(C)CCC(=O)C2.CC1=C(C)C=C2C(=C1)NC1=C(NC(=O)NC1=O)N2C[C@H](O)[C@H](O)[C@H](O)COP(=O)([O-])[O-].O=O>>[H][C@@]12C[C@H](O)[C@@]3([H])CC(=O)CC[C@]3(C)[C@@]1([H])CC[C@@]1(C)[C@@]2([H])CC[C@]1([H])[C@H](C)[C@@H](O)[C@H](O)[C@@H](C)C(C)C.CC1=C(C)C=C2C(=C1)/N=C1/C(=O)[N-]C(=O)N=C1N2C[C@H](O)[C@H](O)[C@H](O)COP(=O)([O-])[O-].[H]O[H].[H+]
Status: approved, chemically balanced.
Cross-references: MetaCyc RXN-11535
Comment: RHEA:69947 part of RHEA:70039

Enzymes curated in Swiss-Prot (4 proteins, 3 organisms):
- Arabidopsis thaliana (Mouse-ear cress): CYP85A2, Cytochrome P450 85A2 (Q940V4; physiological direction left-to-right; experimental; PMID:11402205); CYP85A1, Cytochrome P450 85A1 (Q9FMA5; physiological direction left-to-right; experimental; PMID:11402205)
- Brachypodium distachyon (Purple false brome) (Trachynia distachya): CYP85A1, Cytochrome P450 85A1 (I1GQE7; physiological direction left-to-right; experimental; PMID:32146811)
- Oryza sativa subsp. japonica (Rice): CYP85A1, Cytochrome P450 85A1 (Q8GSQ1; physiological direction left-to-right; experimental; PMID:12427982, PMID:12445121)

Literature: PMID:12529536, PMID:11402205
